# Flaccid Muscle Tone
Organism: Homo sapiens
Source: DisGeNet, disease

Members (6):
ABAT, CHST14, KANSL1, LETM1, MECP2, RRM2B